# propanoyl-CoA:formate C-propanoyltransferase
KEGG reaction R06987

## Equation
2-Oxobutanoate + CoA <=> Propanoyl-CoA + Formate

## Compounds
* CoA (C00010, C21H36N7O16P3S)
* Formate (C00058, CH2O2)
* Propanoyl-CoA (C00100, C24H40N7O17P3S)
* 2-Oxobutanoate (C00109, C4H6O3)

## Substrate-product pairs
* CoA / Propanoyl-CoA (RC00004)
* Formate / 2-Oxobutanoate (RC01181)
* Propanoyl-CoA / 2-Oxobutanoate (RC02833)

## Pathways
* Propanoate metabolism (map00640)
* Metabolic pathways (map01100)

## Enzymes
* formate C-acetyltransferase (EC 2.3.1.54)

## Orthologs
* formate C-acetyltransferase (pflD, K00656): E. coli pflB, tdcE

## Cross-references
* RHEA: 28057

## References
* Hesslinger C et al. Novel keto acid formate-lyase and propionate kinase enzymes are components of an anaerobic pathway in Escherichia coli that degrades L-threonine to propionate. Mol Microbiol 27:477-92 (1998) PMID:9484901
